# SH045
Type: synthetic organic

Targets:
- TRPC3 [TRPC3] (channel blocker; pIC50 6.1; human; PMID 29522264)
- TRPC6 [TRPC6] (channel blocker; pIC50 7.2; human; PMID 29522264)
- TRPC7 [TRPC7] (channel blocker; pIC50 7.7; human; PMID 29522264)
- TRPC7 [TRPC7] (channel blocker; pIC50 6.7; human; PMID 29522264)